Organism: Mycobacterium bovis (strain ATCC BAA-935 / AF2122/97)

Member: GTP 3',8-cyclase 1, gene moaA1 (BQ2027_MB3136), UniProt Q7TX84, EC 4.1.99.22
  GTP + AH2 + S-adenosyl-L-methionine = (8S)-3',8-cyclo-7,8-dihydroguanosine 5'-triphosphate + 5'-deoxyadenosine + L-methionine + A + H(+) [RHEA:49576]
  Cofactors: [4Fe-4S] cluster
  Evidence for the pathway: by sequence model
Member: GTP 3',8-cyclase 2, gene moaA2 (BQ2027_MB0893C), UniProt P65385, EC 4.1.99.22
  GTP + AH2 + S-adenosyl-L-methionine = (8S)-3',8-cyclo-7,8-dihydroguanosine 5'-triphosphate + 5'-deoxyadenosine + L-methionine + A + H(+) [RHEA:49576]
  Cofactors: [4Fe-4S] cluster
  Evidence for the pathway: by sequence model
Member: GTP 3',8-cyclase 3, gene moaA3 (BQ2027_MB3355C), UniProt P62588, EC 4.1.99.22
  GTP + AH2 + S-adenosyl-L-methionine = (8S)-3',8-cyclo-7,8-dihydroguanosine 5'-triphosphate + 5'-deoxyadenosine + L-methionine + A + H(+) [RHEA:49576]
  Cofactors: [4Fe-4S] cluster
  Evidence for the pathway: by sequence model
Member: Cyclic pyranopterin monophosphate synthase 1, gene moaC1 (BQ2027_MB3138), UniProt P0A5K5, EC 4.6.1.17
  (8S)-3',8-cyclo-7,8-dihydroguanosine 5'-triphosphate = cyclic pyranopterin phosphate + diphosphate [RHEA:49580]
  Evidence for the pathway: by sequence model
Member: Cyclic pyranopterin monophosphate synthase 2, gene moaC2 (BQ2027_MB0888), UniProt P0A5K7, EC 4.6.1.17
  (8S)-3',8-cyclo-7,8-dihydroguanosine 5'-triphosphate = cyclic pyranopterin phosphate + diphosphate [RHEA:49580]
  Function: Catalyzes the conversion of (8S)-3',8-cyclo-7,8-dihydroguanosine 5'-triphosphate to cyclic pyranopterin monophosphate (cPMP).
  Evidence for the pathway: by sequence model
Member: Cyclic pyranopterin monophosphate synthase 3, gene moaC3 (BQ2027_MB3353C), UniProt P65393, EC 4.6.1.17
  (8S)-3',8-cyclo-7,8-dihydroguanosine 5'-triphosphate = cyclic pyranopterin phosphate + diphosphate [RHEA:49580]
  Evidence for the pathway: by sequence model

Pathway: molybdopterin biosynthesis (cofactor biosynthesis) in Mycobacterium bovis (strain ATCC BAA-935 / AF2122/97).
